Organism: Aliivibrio fischeri (strain ATCC 700601 / ES114) (Vibrio fischeri)

Member: 7-cyano-7-deazaguanine synthase, gene queC (VF_1580), UniProt Q5E4H1, EC 6.3.4.20
  7-carboxy-7-carbaguanine + NH4(+) + 2 ATP => 7-cyano-7-carbaguanine + 2 AMP + 2 diphosphate + 2 H(+) [RHEA:27982]
  7-carboxy-7-carbaguanine + ATP + H(+) => 7-carboxyadenylyl-7-carbaguanine + diphosphate [RHEA:85175]
  7-carboxyadenylyl-7-carbaguanine + NH4(+) => 7-amido-7-carbaguanine + AMP + 2 H(+) [RHEA:85179]
  7-amido-7-carbaguanine + ATP => 7-iminomethyladenylyl-7-carbaguanine + diphosphate [RHEA:85183]
  7-iminomethyladenylyl-7-carbaguanine => 7-cyano-7-carbaguanine + AMP + H(+) [RHEA:85187]
  Cofactors: Zn(2+)
  Evidence for the pathway: by sequence model

Pathway: 7-cyano-7-deazaguanine biosynthesis (purine metabolism) in Aliivibrio fischeri (strain ATCC 700601 / ES114) (Vibrio fischeri).
